Organism: Homo sapiens

Steps in order:

1. CSF1 dimer binds CSF1R or IL34
Equation: CSF1R [plasma membrane] + CSF1 dimer, IL34 dimer [extracellular region] => CSF1 dimer,IL34 dimer:CSF1R [plasma membrane]
Colony-stimulating factor 1 receptor (CSF1R, CSF-1R) is a protein tyrosine kinase transmembrane receptor for colony-stimulating factor-1 (CSF1, macrophage CSF, M-CSF) and for interleukin-34 (IL-34) (Wang et al. 1993, Lin et al. 2008, Chihara et al. 2010, Ma et al. 2012, Felix et al. 2015). Responses of CSF1R to CSF1 and IL34 are qualitatively similar but quantitatively different (Chihara et al. 2010). CSF1R is a transmembrane glycoprotein and contains five extracellular ligand binding immunoglobulin-like domains, a single transmembrane segment, and a split intracellular kinase domain. CSF1 is a disulfide linked homodimer and either expressed as a transmembrane molecule or proteolytically processed to produce soluble glycoprotein or proteoglycan forms (Stanley and Chitu, 2014). IL-34 is a non-covalently linked homodimer that is secreted (Lin et al. 2008).
CSF1R binds with its extracellular D2 and D3 domains to CSF1 or IL-34. One CSF1 subunit binds to one CSF1R molecule, the second CSF1 subunit binds another CSF1R molecule, resulting in dimerization of CSF1R through the interaction of its D4 and D5 domains (Wang et al. 1993, Chihara et al. 2010, Ma et al. 2012, Felix et al. 2012).
Where:
  CSF1 dimer, IL34 dimer = any of CSF1 dimer, IL34 dimer
  CSF1 dimer = complex of 2 CSF1
  IL34 dimer = complex of 2 IL34
  CSF1 dimer,IL34 dimer:CSF1R = complex of CSF1R, CSF1 dimer, IL34 dimer
PMID: 20489731, 22483114, 19017797, 24890514, 26235028, 8355686, 18467591
Leads to: step 2

2. CSF1R dimerizes
Equation: CSF1R + CSF1 dimer,IL34 dimer:CSF1R => CSF1 dimer,IL34 dimer:CSF1R dimer
Takes place in: plasma membrane
After the CSF1 dimer or IL34 dimer binds a CSF1R monomer, a second molecule of CSF1R binds CSF1 and the two molecules of CSF1R dimerize by interaction of their D4 and D5 domains, resulting in a conformational change in CSF1R that activates its kinase activity (Elegheert et al. 2011, Felix et al. 2015, and inferred from mouse homologs). Disulfide bonds between the CSF1R monomers appear to be artifacts of immunoprecipitation, reflecting a conformational change following CSF1R dimerization (inferred from mouse homologs).
Where:
  CSF1 dimer,IL34 dimer:CSF1R dimer = complex of CSF1 dimer, IL34 dimer, CSF1R dimer
  CSF1R dimer = complex of 2 CSF1R
PMID: 22153499, 26235028
Leads to: step 11, step 3

3. CSF1R trans-autophosphorylates on tyrosine-561
Equation: CSF1 dimer,IL34 dimer:CSF1R dimer [plasma membrane] + 2 ATP [cytosol] => 2 ADP [cytosol] + CSF1 dimer,IL34 dimer:p-Y561-CSF1R dimer [plasma membrane]
Enzyme or catalyst: CSF1 dimer,IL34 dimer:CSF1R dimer [plasma membrane], protein tyrosine kinase activity (active unit: CSF1R dimer) (EC 2.7.10.2)
Immediately after dimerization of CSF1R, tyrosine-561 is the first CSF1R tyrosine residue to be phosphorylated during a first wave of phosphorylation (inferred from the mouse homolog). The phosphorylation is catalyzed by CSF1R itself as one subunit of the CSF1R dimer phosphorylates the other subunit (inferred from the mouse homolog). Unphosphorylated tyrosine-561 inhibits the kinase activity of CSF1R. Phosphorylation causes a conformational change that relieves the inhibition and allows CSF1R to phosphorylate further targets (inferred from mouse homologs). Phosphorylated tyrosine-561 is also required for subsequent binding of Src family kinases to CSF1R and activation of the CBL ubiquitin ligase (inferred from mouse homologs). GRB2 subsequently binds phosphotyrosine-699 and CBL subsequently binds phosphotyrosine-969 so these tyrosine residues may also be phosphorylated at this time (inferred from mouse homologs). However, the CSF1R-mediated activation of CBL is not dependent on phosphorylation of tyrosine-969, suggesting that phosphotyrosine-969 binding of CBL may mediate other, ubiquitin ligase-independent effects of CBL (inferred from mouse homologs).
Where:
  CSF1 dimer,IL34 dimer:p-Y561-CSF1R dimer = complex of CSF1 dimer, IL34 dimer, p-Y561-CSF1R dimer
  p-Y561-CSF1R dimer = complex of 2 p-Y561-CSF1R
  p-Y561-CSF1R: with O4'-phospho-L-tyrosine at 561
Leads to: step 4

4. CSF1 dimer,IL34 dimer:p-Y561-CSF1R dimer binds SRC family kinases FYN,HCK,SRC,YES1
Equation: FYN,HCK,SRC,YES1 [cytosol] + CSF1 dimer,IL34 dimer:p-Y561-CSF1R dimer [plasma membrane] => CSF1 dimer,IL34 dimer:p-Y561-CSF1R dimer:SFK [plasma membrane]
After phosphorylation of CSF-1R tyrosine-Y561, SFKs bind the phosphotyrosine-561 site (inferred from mouse homologs).
Where:
  FYN,HCK,SRC,YES1 = any of Fyn, Hck-1, SRC, YES1
  CSF1 dimer,IL34 dimer:p-Y561-CSF1R dimer:SFK = complex of FYN,HCK,SRC,YES1, CSF1 dimer,IL34 dimer:p-Y561-CSF1R dimer
Leads to: step 5

5. CSF1 dimer,IL34 dimer:p-Y561-CSF1R dimer:SFK binds GRB2:SOS1
Equation: GRB2-1:SOS1 [cytosol] + CSF1 dimer,IL34 dimer:p-Y561-CSF1R dimer:SFK [plasma membrane] => CSF1 dimer,IL34 dimer:p-Y561-CSF1R dimer:SFK:GRB2:SOS1 [plasma membrane]
After an initial wave of phosphorylation of CSF1R, the stable GRB2:SOS1 complex transiently binds phospho-CSF1R (inferred from mouse homologs). GRB2 has been shown to bind phosphotyrosine-699, though another phosphotyrosine residue may be involved in transient binding of GRB2 (inferred from mouse homologs).
Where:
  GRB2-1:SOS1 = complex of GRB2-1, SOS1
  CSF1 dimer,IL34 dimer:p-Y561-CSF1R dimer:SFK:GRB2:SOS1 = complex of GRB2-1:SOS1, CSF1 dimer,IL34 dimer:p-Y561-CSF1R dimer:SFK
Leads to: step 6

6. CSF1R-associated SOS1 mediates exchange of GTP for GDP bound to RAS
Equation: S-Farn-Me-PalmS KRAS:GDP [plasma membrane] + GTP [cytosol] => S-Farn-Me-PalmS KRAS:GTP [plasma membrane] + GDP [cytosol]
Enzyme or catalyst: CSF1 dimer,IL34 dimer:p-Y561-CSF1R dimer:SFK:GRB2:SOS1 [plasma membrane], guanyl-nucleotide exchange factor activity (active unit: SOS1)
SOS1 (SOS) is stably bound to GRB2, which transiently associates with phosphorylated CSF1R. In response to the activation of CSF1R by CSF1, SOS1 promotes RAS to exchange of GDP for GTP (inferred from mouse homologs) and thereby activates the RAS-RAF-MEK-ERK1,2 signaling pathway. Myeloid cells contain the KRAS isoform of RAS. KRAS:GTP enhances proliferation of macrophages (inferred from mouse homologs).
GRB2 has been shown to bind phosphotyrosine-699 of CSF1R (phosphotyrosine-697 of mouse Csf1r), however phosphorylation of tyrosines 544, 559, and 807 of mouse Csf1r are together sufficient for the full proliferative response mediated via the RS-RAF-MEK-ERK1,2 pathway (Yu et al. 2012) and mouse Csf1r lacking phosophotyrosine-697 can still activate ERK (Lee and States 2000), Csf1r phosphotyrosine-697 (human CSF1R phosphotyrosine-699) is likely not the only GRB2:SOS binding site
Where:
  S-Farn-Me-PalmS KRAS:GDP = complex of S-Farn-Me-PalmS KRAS, GDP
  S-Farn-Me-PalmS KRAS: with S-farnesyl-L-cysteine methyl ester at 186, S-palmitoyl-L-cysteine at 180
  S-Farn-Me-PalmS KRAS:GTP = complex of S-Farn-Me-PalmS KRAS, GTP
PMID: 10958675, 22375015
Leads to: step 7

7. CSF1 dimer,IL34 dimer:p-Y561-CSF1R:GRB2:SOS1 dissociates yielding CSF1 dimer,IL34 dimer:p-Y561-CSF1R:SFK and GRB2:SOS1
Equation: CSF1 dimer,IL34 dimer:p-Y561-CSF1R dimer:SFK:GRB2:SOS1 [plasma membrane] => GRB2-1:SOS1 [cytosol] + CSF1 dimer,IL34 dimer:p-Y561-CSF1R dimer:SFK [plasma membrane]
GRB2:SOS1 transiently associates with phosphorylated CSF1R after CSF1R undergoes an initial wave of autophosphorylation (Wang et al. 1999). GRB2:SOS1 then dissociates from CSF1R.
Leads to: step 8

8. CSF1 dimer,IL34 dimer:p-Y561-CSF1R dimer:SFK binds CBL
Equation: CBL [cytosol] + CSF1 dimer,IL34 dimer:p-Y561-CSF1R dimer:SFK [plasma membrane] => CSF1 dimer,IL34 dimer:p-Y561-CSF1R dimer:SFK:CBL [plasma membrane]
The ubiquitin E3 ligase CBL associates with the phosphorylated CSF1R.
Where:
  CSF1 dimer,IL34 dimer:p-Y561-CSF1R dimer:SFK:CBL = complex of CBL, CSF1 dimer,IL34 dimer:p-Y561-CSF1R dimer:SFK
Leads to: step 9

9. Src family kinases phosphorylate CBL in CSF1 dimer:p-Y561-CSF1R dimer:CBL
Equation: CSF1 dimer,IL34 dimer:p-Y561-CSF1R dimer:SFK:CBL [plasma membrane] + ATP [cytosol] => ADP [cytosol] + CSF1 dimer,IL34 dimer:p-Y561-CSF1R dimer:SFK:p-Y-CBL [plasma membrane]
Enzyme or catalyst: CSF1 dimer,IL34 dimer:p-Y561-CSF1R dimer:SFK:CBL [plasma membrane], protein tyrosine kinase activity (active unit: FYN,HCK,SRC,YES1) (EC 2.7.10.2)
CBL binds the phosphorylated CSF1R and is phosphorylated (inferred from mouse homologs). CBL is observed to bind phosphotyrosine-969 but mutation of tyrosine-561 has a greater effect on phosphoryation of CBL and multiubiquitination of CSF1R by CBL (inferred from mouse homologs). Based on response to inhibitors, the phosphorylation of CBL is catalyzed by SRC family kinases (inferred from mouse homologs).
Where:
  CSF1 dimer,IL34 dimer:p-Y561-CSF1R dimer:SFK:p-Y-CBL = complex of CSF1 dimer,IL34 dimer:p-Y561-CSF1R dimer:SFK, p-Y-CBL
  p-Y-CBL: with O4'-phospho-L-tyrosine
Leads to: step 10

10. p-Y-CBL autoubiquitinates and multiubiquitinates p-Y561-CSF1R in CSF1 dimer:p-Y561-CSF1R dimer:p-Y-CBL
Equation: CSF1 dimer,IL34 dimer:p-Y561-CSF1R dimer:SFK:p-Y-CBL [plasma membrane] + 9 ubiquitin [cytosol] => CSF1 dimer,IL34 dimer:PolyUb-p-Y561-CSF1R dimer:SFK:PolyUb,p-Y-CBL [plasma membrane]
Enzyme or catalyst: CSF1 dimer,IL34 dimer:p-Y561-CSF1R dimer:SFK:p-Y-CBL [plasma membrane], ubiquitin protein ligase activity (active unit: p-Y-CBL) (EC 2.3.2.-)
After CBL is phosphorylated and binds CSF1R, CBL autopolyubiquitinates and polyubiquitinates CSF1R (inferred from mouse homologs). The ubiquitination of CSF1R results in a subsequent wave of phosphorylation by CSF1R and the internalization and proteolysis of CSF1R (inferred from mouse homologs). Thus multiubiquitination of CSF1R is required for full activity of CSF1R and for termination of signaling by CSF1R.
Where:
  ubiquitin = any of RPS27A(1-76), UBA52(1-76), UBB(1-76), UBB(77-152), UBB(153-228), UBC(1-76), UBC(77-152), UBC(153-228), UBC(229-304), UBC(305-380), UBC(381-456), UBC(457-532), UBC(533-608), UBC(609-684)
  CSF1 dimer,IL34 dimer:PolyUb-p-Y561-CSF1R dimer:SFK:PolyUb,p-Y-CBL = complex of PolyUb,p-Y-CBL, CSF1 dimer,IL34 dimer:PolyUb-p-Y561-CSF1R dimer:SFK
  PolyUb,p-Y-CBL: with O4'-phospho-L-tyrosine, ubiquitinylated lysine
  CSF1 dimer,IL34 dimer:PolyUb-p-Y561-CSF1R dimer:SFK = complex of PolyUb-p-Y561-CSF1R dimer, FYN,HCK,SRC,YES1, CSF1 dimer, IL34 dimer
  PolyUb-p-Y561-CSF1R dimer = complex of 2 PolyUb,p-Y561-CSF1R
  PolyUb,p-Y561-CSF1R: with O4'-phospho-L-tyrosine at 561, ubiquitinylated lysine

11. CSF1R trans-autophosphorylates on multiple tyrosine and serine residues
Equation: CSF1 dimer,IL34 dimer:PolyUb-p-Y561-CSF1R dimer:SFK:PolyUb,p-Y-CBL [plasma membrane] + 14 ATP [cytosol] => pCSF-1R:CSF-1 [plasma membrane] + 14 ADP [cytosol]
Enzyme or catalyst: CSF1 dimer,IL34 dimer:PolyUb-p-Y561-CSF1R dimer:SFK:PolyUb,p-Y-CBL [plasma membrane], protein tyrosine kinase activity (active unit: p-Y561-CSF1R) (EC 2.7.10.2)
Following dimerization of the CSF-1 receptor (CSF1R), it undergoes trans-autophosphorylation on multiple tyrosine residues by its intrinsic kinase activity (Rohrschneider et al. 1997, Chihara et al. 2010). Tyrosine-561 (tyrosine-559 in the mouse homolog) in the juxtamembrane domain inhibits the kinase activity of CSF1R and is phosphorylated first, thus activating the kinase activity of CSF1R (inferred from the mouse homolog). Other tyrosine residues that are autophosphorylated are tyrosine-546 in the juxtamembrane domain, tyrosines-699,708,723 in the kinase insert domain, tyrosine-809 in the kinase domain, and tyrosines-923,969 in the C-terminal domain (Chihara et al. 2010, reviewed in Hamilton 1997, and inferred from the mouse homolog).
Where:
  pCSF-1R:CSF-1 = complex of PolyUb,p-8Y-CSF1R dimer, FYN,HCK,SRC,YES1, PolyUb,p-Y-CBL, CSF1 dimer, IL34 dimer
  PolyUb,p-8Y-CSF1R dimer = complex of 2 PolyUb,p-8Y-CSF1R
  PolyUb,p-8Y-CSF1R: with O4'-phospho-L-tyrosine at 699, O4'-phospho-L-tyrosine at 708, O4'-phospho-L-tyrosine at 723, O4'-phospho-L-tyrosine at 809, O4'-phospho-L-tyrosine at 561, O4'-phospho-L-tyrosine at 546, O4'-phospho-L-tyrosine at 923, O4'-phospho-L-tyrosine at 969, ubiquitinylated lysine
PMID: 20489731, 9261328, 8981370
Leads to: step 12

12. PIK3R1:PIK3CA,B,D (PI3K), PLCG2 (PLCgamma2), SHC1 (SHC), PTPN11 (SHP2), GRB2:GAB2, GRB2:GAB3, GRAP2 (MONA), CBL:GRB2, INPP5D (SHIP1), INPPL1 (SHIP2) bind PolyUb,p-8Y-CSF1R and are activated
Equation: THOC5 [cytosol] + SRC [cytosol] + YES1 [cytosol] + CBL:GRB2 [cytosol] + PTPN11 [cytosol] + INPPL1 [cytosol] + SHC1(1-583) [cytosol] + LYN [cytosol] + pCSF-1R:CSF-1 [plasma membrane] + PIK3CA,B,D:PIK3R1 [cytosol] + Fyn [cytosol] + GRB2:GAB2 [cytosol] + STAT1, STAT3 [cytosol] + 7 ATP [cytosol] + PLCG2 [cytosol] + GRB2:GAB3 [cytosol] + GRAP2 [cytosol] + INPP5D [cytosol] => CSF1 dimer,IL34 dimer:PolyUb,p-8Y-CSF1R dimer:p-Y-CBL:GRB2:SOS1:p-Y-GAB2:p-Y-GAB3:GRAP2:INPP5D:INPPL1:PI3K:PTPN11:p-Y-SHC1:p-Y-PLCG2 [plasma membrane] + 7 ADP [cytosol]
The PIK3R1 (p85alpha) subunit of phosphatidylinositol 3-kinase (PI3K) is phosphorylated and binds CBL and CSF1R (inferred from mouse homologs). CBL also directly binds phosphorylated CSF1R (inferred from mouse homologs). GRB2:SOS1 transiently interacts with CSF1R (inferred from mouse homologs) and PI3K (Saleem et al. 1995) in response to CSF1. SHC1 (SHC) interacts with CBL and CSF1R (inferred from mouse homologs). CBL is constitutively bound to GRB2, CBL is phosphorylated, and phosphorylated CBL binds phosphorylated SHC (inferred from mouse homologs). PLCG2 (PLC-gamma2), expressed in the myeloid lineage, binds phosphorylated tyrosine-723 of CSF1R and PLCG2 is phosphorylated in a process that requires the activity of PI3K (inferred from mouse homologs). GRAP2 (MONA) binds phosphorylated tyrosine-699 of CSF1R. GRB2 also interacts with CSF1R (Kharbanda et al. 1995) via phosphotyrosine-699 ( inferred from mouse homologs). GRAP2 binds GAB3, which is then phosphorylated (inferred from mouse homologs). In response to CSF1, the scaffolding protein GAB2 associates with INPP5D (SHIP1) and other proteins involved in CSF1 signaling and GAB2 is phosphorylated directly or indirectly by CSF1R (inferred from mouse homologs). INPPD5D also interacts with the kinase LYN (Baran et al. 2003). INPPL1 (SHIP2), a homolog of INPPD5, binds CSF1R in response to CSF1 (inferred from mouse homologs). GAB3, a homolog of GAB2, associates with CSF1R, is phosphorylated, and interacts with PI3K and PTPN11 (SHP2) (inferred from mouse homologs). The SRC family kinases SRC, FYN, and YES1 (YES) bind phosphorylated CSF1R (Courtneidge et al. 1993, Li et al. 1997, also inferred from mouse homologs). STAT proteins STAT1 and STAT3 bind CSF1R and are phosphorylated (inferred from mouse homologs). STAT5 also appears to be phosphorylated in response to CSF1 (Knowlton et al. 2010). THOC5 (FMIP) binds CSF1R and is phosphorylated (inferred from mouse homologs). The order of binding and phosphorylation of the interactors of CSF1R is unknown. Different subpopulations of CSF1R may be bound to different sets of interactors (inferred from mouse homologs).
Where:
  CBL:GRB2 = complex of CBL, GRB2-1
  PIK3CA,B,D:PIK3R1 = any of PIK3CA:PIK3R1, PIK3CB:PIK3R1, PIK3CD:PIK3R1
  PIK3CA:PIK3R1 = complex of PIK3CA, PIK3R1
  PIK3CB:PIK3R1 = complex of PIK3CB, PIK3R1
  PIK3CD:PIK3R1 = complex of PIK3CD, PIK3R1
  GRB2:GAB2 = complex of GRB2-1, GAB2
  STAT1, STAT3 = any of STAT3, STAT1
  GRB2:GAB3 = complex of GRB2-1, GAB3
  CSF1 dimer,IL34 dimer:PolyUb,p-8Y-CSF1R dimer:p-Y-CBL:GRB2:SOS1:p-Y-GAB2:p-Y-GAB3:GRAP2:INPP5D:INPPL1:PI3K:PTPN11:p-Y-SHC1:p-Y-PLCG2 = complex of SRC, YES1, PIK3CA,B,D:p-Y-PIK3R1, LYN:p-Y-INPP5D, p-Y-THOC5, PTPN11, INPPL1, p-Y-PLCG2, pCSF-1R:CSF-1, p-Y701-STAT1, p-Y705-STAT3, GRB2:p-Y-GAB2, GRB2-1:p-Y-GAB3, Fyn, p-Y-CBL:GRB2, GRAP2, p-Y-SHC1
  PIK3CA,B,D:p-Y-PIK3R1 = any of p-Y-PIK3R1:PIK3CA, p-Y-PIK3R1:PIK3CB, p-Y-PIK3R1:PIK3CD
  p-Y-PIK3R1:PIK3CA = complex of p-Y-PIK3R1, PIK3CA
  p-Y-PIK3R1: with O4'-phospho-L-tyrosine
  p-Y-PIK3R1:PIK3CB = complex of p-Y-PIK3R1, PIK3CB
  p-Y-PIK3R1:PIK3CD = complex of p-Y-PIK3R1, PIK3CD
  LYN:p-Y-INPP5D = complex of p-Y-INPP5D, LYN
  p-Y-INPP5D: with O4'-phospho-L-tyrosine
  p-Y-THOC5: with O4'-phospho-L-tyrosine
  p-Y-PLCG2: with O4'-phospho-L-tyrosine
  p-Y701-STAT1, p-Y705-STAT3 = any of p-Y705-STAT3(1-770), p-Y701-STAT1(1-750)
  p-Y705-STAT3(1-770): with O4'-phospho-L-tyrosine at 705
  p-Y701-STAT1(1-750): with O4'-phospho-L-tyrosine at 701
  GRB2:p-Y-GAB2 = complex of GRB2-1, p-Y-GAB2
  p-Y-GAB2: with O4'-phospho-L-tyrosine
  GRB2-1:p-Y-GAB3 = complex of GRB2-1, p-Y-GAB3
  p-Y-GAB3: with O4'-phospho-L-tyrosine
  p-Y-CBL:GRB2 = complex of GRB2-1, p-Y-CBL
  p-Y-SHC1: with O4'-phospho-L-tyrosine
PMID: 7597091, 7737969, 9225065, 12882960, 21049007, 7681396
Leads to: step 14, step 13

13. CSF1R-associated phosphatidylinositol 3-kinase (PI3K) phosphorylates PI(4,5)P2
Equation: PIP2 [plasma membrane] + ATP [cytosol] => PIP3 [plasma membrane] + ADP [cytosol]
Enzyme or catalyst: CSF1 dimer,IL34 dimer:PolyUb,p-8Y-CSF1R dimer:p-Y-CBL:GRB2:SOS1:p-Y-GAB2:p-Y-GAB3:GRAP2:INPP5D:INPPL1:PI3K:PTPN11:p-Y-SHC1:p-Y-PLCG2 [plasma membrane], 1-phosphatidylinositol-3-kinase activity (active unit: PIK3CA,B,D:PIK3R1) (EC 2.7.1.137)
Phosphatidylinositol 3-kinase (PI3K) associated with the activated receptor for CSF1, CSF1R (M-CSFR), phosphorylates phosphatidylinositol 4,5-bisphosphate (PIP2) to yield phosphatidylinositol 3,4,5-trisphosphate (PIP3) (Saleem et al. 1995, also inferred from mouse homologs). The regulatory subunit of PI3K, PIK3R1 (p85alpha), binds phosphotyrosine-723 (721 in the mouse homologs) of CSF1R (inferred from mouse homologs). PI3K is important for proliferation, migration, and anti-inflammatory activity of macrophages (inferred from mouse homologs).
Where:
  PIP2 = 1-phosphatidyl-1D-myo-inositol 4,5-bisphosphate(5-)
  PIP3 = 1-phosphatidyl-1D-myo-inositol 3,4,5-trisphosphate(7-)
PMID: 7737969

14. CSF1R-associated PLCG2 hydrolyzes phosphatidylcholine
Equation: PC [plasma membrane] + H2O [cytosol] => DAGs [plasma membrane] + ChoP [cytosol]
Enzyme or catalyst: CSF1 dimer,IL34 dimer:PolyUb,p-8Y-CSF1R dimer:p-Y-CBL:GRB2:SOS1:p-Y-GAB2:p-Y-GAB3:GRAP2:INPP5D:INPPL1:PI3K:PTPN11:p-Y-SHC1:p-Y-PLCG2 [plasma membrane], phosphatidylcholine phospholipase C activity (active unit: p-Y-PLCG2) (EC 3.1.4.3)
In response to CSF1, PLCG2 (phospholipase C gamma2) associates with CSF1R, is activated by phosphorylation, and hydrolyzes phosphatidylcholine to yield choline phosphate (ChoP, phosphocholine) and 1,2-diacylglycerol (Imamura et al. 1990, Nakamura et al. 1992, Obba et al. 2015, also inferred from mouse homologs). PLCG2 activates pathways that enhance differentiation of macrophages (inferred from mouse homologs).
Where:
  PC = 1,2-diacyl-sn-glycero-3-phosphocholine
  DAGs = diglyceride
  ChoP = phosphocholine
PMID: 1334462, 26029847, 2196173

Genes (31): CBL, CSF1, CSF1R, FYN, GAB2, GAB3, GRAP2, GRB2, HCK, IL34, INPP5D, INPPL1, KRAS, LYN, PIK3CA, PIK3CB, PIK3CD, PIK3R1, PLCG2, PTPN11, RPS27A, SHC1, SOS1, SRC, STAT1, STAT3, THOC5, UBA52, UBB, UBC, YES1

Pathway: Signaling by CSF1 (M-CSF) in myeloid cells
Reactome R-HSA-9680350; GO: cytokine-mediated signaling pathway (GO:0019221)

Part of: Cytokine Signaling in Immune system

Colony stimulating factor-1 (CSF1, CSF-1, also called macrophage colony stimulating factor, M-CSF) is a disulfide-linked dimer that stimulates the proliferation and differentiation of mononuclear phagocytes and the survival, proliferation, motility, and anti-inflammatory activity of macrophages (reviewed in Mouchemore et al. 2012, Stanley and Chitu 2014, Ushach and Zlotnik 2016, Dwyer et al. 2017 and inferred from mouse homologs in Caescu et al. 2015). The unliganded CSF1 receptor, CSF1R (CSF-1R) is either clustered or undergoing rapid dimer-monomer transitions at the cell surface (Li and Stanley 1991). The CSF1 dimer initially binds the D2 and D3 extracellular domains of a monomer of CSF1R (Wang et al. 1993, Chihara et al. 2010, Ma et al. 2012, Felix et al. 2015, and inferred from mouse homologs). A second monomer of CSF1R then binds the CSF1:CSF1R complex and the resulting dimerization of CSF1R activates its kinase activity (Elegheert et al. 2011, Felix et al. 2015, and inferred from mouse homologs). CSF1R initially trans-autophosphorylates tyrosine-561 in the juxtamembrane domain, relieving negative autoinhibition of kinase activity, resulting in the trans-autophosphorylation of 7 more tyrosine residues in its cytoplasmic domain (Rohrschneider et al. 1997, Chihara et al. 2010, and inferred from mouse homologs in Xiong et al. 2011).
The PIK3R1 (p85alpha) regulatory subunit of phosphatidylinositol 3-kinase (PI3K) binds phosphotyrosine-723 of CSF1R, phosphorylated SRC binds phosphotyrosine-561 of CSF1R, phosphorylated CBL binds CSF1R associated with SHC, and GRB2:SOS binds CSF1R (Saleem et al. 1995, and inferred from mouse homologs). The resulting activation of the catalytic subunit of PI3K (PIK2CA,B,G) produces phosphatidylinositol 3,4,5-trisphosphate which recruits effectors containing pleckstrin homology domains (PH domains) such as PKB (also called Akt) to the plasma membrane. Pathways activated by PI3K appear to both enhance proliferation, survival, and migration of macrophages (reviewed in Dwyer et al. 2017) and, via induction of miR21, suppress the inflammatory response by targeting mRNAs encoding multiple proinflammatory molecules.
Phospholipase C gamma2 (PLCG2) binds phosphotyrosine-723 of CSF1R, hydrolyzes phosphatidylcholine to yield choline phosphate (phosphocholine) and diacylglycerol, and promotes survival and differentiation of macrophages via PKCdelta (PRKCD) (inferred from mouse homologs).
GRB2 bound to SOS1 (GRB2:SOS1) transiently interacts with phosphotyrosine-699 of CSF1R. SOS1 promotes the exchange of GDP for GTP by KRAS, activating the RAS-RAF-ERK1,2 pathway that causes proliferation of macrophage precursors (inferred from mouse homologs). CBL transiently associates with and ubiquitinates the CSF1R, then is deubiquitinated and returned to the cytoplasm (inferred from mouse homologs).
Phosphorylated CSF1R also recruits STAT1 and STAT3, which are then phosphorylated (inferred from mouse homologs). The role of phosphorylated STAT1,3 in signaling by CSF1R is incompletely characterized.
CSF1R is a target for therapeutics, such as imatinib (reviewed in Kumari et al. 2018).
PMID: 29679908, 20489731, 22483114, 8981370, 7737969, 8355686, 28629162, 25573988, 27354413, 22153499, 22468857, 24890514, 26235028, 1825054, 21041311